Other reactions (part 17 of 36)

ModelSEED model template for human. Each reaction is followed by the functional roles that bring it into a model.

H2O + 2-Hydroxy-6-oxo-hept-2,4-dienoate => Acetate + H+ + 2-keto-4-pentenoate (rxn17395; gapfilling)
CoA + 2-Oxobutyrate + Oxidized-ferredoxins => CO2 + H+ + Propionyl-CoA + Reduced-ferredoxins (rxn17398; gapfilling)
CoA + 2-Oxoglutarate + 2 Oxidized-ferredoxins => CO2 + H+ + Succinyl-CoA + 2 Reduced-ferredoxins (rxn17399; gapfilling)
H2O + 2-keto-4-pentenoate <=> 4-Hydroxy-2-oxovalerate (rxn17400; gapfilling)
H2O + 2-phospho-L-ascorbate <=> Phosphate + L-Ascorbate + H+ (rxn17401; gapfilling)
S-Adenosyl-L-methionine + PROTEIN-C-TERMINAL-S-ETC-CYSTEINE <=> S-Adenosyl-homocysteine + PROTEIN-C-TERMINAL-S-FARNESYL-L-CYSTEINE (rxn17402; gapfilling)
NADP + 2 S-Adenosyl-homocysteine + H+ + 2 METHIONINE-SYNTHASE-METHYLCOBALAMIN <=> NADPH + 2 S-Adenosyl-L-methionine + 2 Methionine-synthase-cob-II-alamins (rxn17411; gapfilling)
S-Adenosyl-L-methionine + Arsenite <=> S-Adenosyl-homocysteine + H+ + Methylarsonate (rxn17412; gapfilling)
2 S-Adenosyl-L-methionine + Myricetin <=> 2 S-Adenosyl-homocysteine + H+ + Syringetin (rxn17415; gapfilling)
S-Adenosyl-L-methionine + L-1-PHOSPHATIDYL-ETHANOLAMINE <=> S-Adenosyl-homocysteine + H+ + CPD-405 (rxn17417; gapfilling)
S-Adenosyl-L-methionine + m7G5-pppR-mRNAs <=> S-Adenosyl-homocysteine + H+ + m7G5-pppRm-mRNAs (rxn17421; gapfilling)
S-Adenosyl-L-methionine + tRNA-Holder <=> S-Adenosyl-homocysteine + tRNA-Containing-5MeAminoMe-2-ThioU (rxn17424; gapfilling)
S-Adenosyl-L-methionine + 3-demethylubiquinol-9 <=> S-Adenosyl-homocysteine + H+ + ubiquinol(9) (rxn17428; gapfilling)
S-Adenosyl-L-methionine + CPD-405 <=> S-Adenosyl-homocysteine + H+ + CPD-160 (rxn17432; gapfilling)
S-Adenosyl-L-methionine + DNA-Adenines <=> S-Adenosyl-homocysteine + H+ + DNA-6-Methyl-Amino-Purines (rxn17434; gapfilling)
5-10-Methylenetetrahydrofolate + FADH2 + tRNA-with-uridine-54 <=> FAD + Tetrahydrofolate + tRNA-with-ribothymidine-54 (rxn17435; gapfilling)
S-Adenosyl-L-methionine + Protein-Histidines <=> S-Adenosyl-homocysteine + H+ + Protein-N-methyl-histidines (rxn17439; gapfilling)
Carbamoylphosphate + HYDROXYMETHYLCEPH-3-EM-4-CARBOXYLATE <=> Phosphate + 3-CARBAMOYLOXYMETHYLCEPHEM (rxn17442; gapfilling)
Palmitoyl-CoA + Myelin-proteolipids <=> CoA + Palmitoyl-Myelin-proteolipids (rxn17444; gapfilling)
H+ + H4MPT + Formyl-methanofurans => 5-Formyl-H4MPT + Methanofurans (rxn17445; gapfilling)
1-Alkenylglycerophosphocholine + ACYL-COA <=> CoA + PLASMENYLCHOLINE (rxn17448; gapfilling)
Acetyl-CoA + 1-Alkyl-sn-glycerol-3-phosphates <=> CoA + 1-Alkyl-2-acetyl-sn-glycero-3-phosphates (rxn17449; gapfilling)
Malonyl-CoA + Flavonol-3-O-B-D-Glucosides <=> CoA + Flavonol-3-O-6-O-Malonyl-B-D-Glu (rxn17450; gapfilling)
Acetyl-CoA + N-Hydroxy-Arylamines <=> CoA + N-Acetoxy-Arylamines (rxn17451; gapfilling)
1-Alkenylglycerophosphoethanolamines + ACYL-COA <=> CoA + Alkyl-enyl-acyl-gly-P-EtOH-amines (rxn17452; gapfilling)
1-Alkyl-2-acetyl-sn-glycerol + ACYL-COA <=> CoA + 1-O-ALKYL-2-ACETYL-3-ACYL-SN-GLYCEROL (rxn17453; gapfilling)
Acetyl-CoA + Ribosomal-Protein-L-Alanines <=> CoA + Ribosomal-Protein-N-Acetyl-L-Alanines (rxn17454; gapfilling)
Lecithin + CRPB-all-trans-Retinol <=> 2-Acylglycero-Phosphocholines + All-trans-Retinyl-Esters + Cellular-Retinol-Binding-Proteins (rxn17456; gapfilling)
Acyl-[acyl-carrier protein] + SN-3-D-GALACTOSYL-SN-2-ACYLGLYCEROL <=> ACP + D-Galactosyl-12-diacyl-glycerols (rxn17457; gapfilling)
1-Alkyl-sn-glycero-3-phosphoethanolamine + Organyl-acyl-glycero-phosphocholines <=> 1-Alkyl-sn-glycero-3-phosphocholines + Alkyl-acyl-gly-P-EtOH-amines (rxn17459; gapfilling)
1-RADYL-2-ACYL-SN-GLYCERO-3-PHOSPHOLIPID + Alkyl-acetyl-glycero-phosphocholines <=> 1-Radyl-2-acetyl-sn-glycero-3-phospholipid + 1-Alkyl-sn-glycero-3-phosphocholines (rxn17460; gapfilling)
1,2-Diacyl-sn-glycerol + Phospholipids <=> Lysophospholipids + Triacylglycerols (rxn17462; gapfilling)
CoA + BCAA-dehydrogenase-2MP-DH-lipoyl => Isobutyryl-CoA + BCAA-dehydrogenase-DH-lipoyl (rxn17464; gapfilling)
CO2 + ACP + 3-oxo-cis-vaccenoyl-ACPs => Malonyl-acyl-carrierprotein- + Palmitoleoyl-ACPs (rxn17469; gapfilling)
S-Adenosyl-L-methionine + Acyl-[acyl-carrier protein] <=> 5-Methylthioadenosine + ACP + Acyl-homoserine-lactones (rxn17470; gapfilling)
2-Lysophosphatidylcholines + ACYL-COA <=> CoA + Lecithin (rxn17471; gapfilling)
Glycerone-phosphate + ACYL-COA <=> CoA + CPD-415 (rxn17472; gapfilling)
Lecithin + Sterols <=> 2-Lysophosphatidylcholines + Steryl-Esters (rxn17473; gapfilling)
Acetyl-CoA + Neu5Ac => CoA + N-Acetyl-4-O-acetylneuraminate (rxn17474; gapfilling)
Acetyl-CoA + Neu5Ac => CoA + N-Acetyl-7-O-acetylneuraminate (rxn17475; gapfilling)
S-Acetylphosphopantetheine + DEACETYL-CITRATE-LYASE <=> Phosphopantetheine + CITRATE-LYASE (rxn17476; gapfilling)
2-Acylglycero-Phosphocholines + ACYL-COA <=> CoA + Lecithin (rxn17477; gapfilling)
1-Alkyl-sn-glycero-3-phosphocholines + ACYL-COA <=> CoA + Organyl-acyl-glycero-phosphocholines (rxn17478; gapfilling)
Acetyl-CoA + 1-Alkyl-sn-glycero-3-phosphocholines <=> CoA + Alkyl-acetyl-glycero-phosphocholines (rxn17479; gapfilling)
1,2-Diacyl-sn-glycerol + Sterols <=> CPD-504 + Steryl-Esters (rxn17480; gapfilling)
Fatty-Acyl-CoA + Long-chain-alcohols <=> CoA + Long-Chain-Esters (rxn17481; gapfilling)
3-Beta-Hydroxysterols + Triacylglycerols <=> 1,2-Diacyl-sn-glycerol + 3-Beta-Hydroxysterol-Esters (rxn17482; gapfilling)
Acetyl-CoA + Heparan-sulfate-D-glucosaminides <=> CoA + H+ + Heparan-NAc-glucosaminide (rxn17483; gapfilling)
Acetyl-CoA + S-Substituted-L-Cysteines <=> CoA + H+ + S-Substituted-N-Acetyl-L-Cysteines (rxn17484; gapfilling)
Lecithin + DOLICHOL <=> 2-Lysophosphatidylcholines + ACYLDOLICHOL (rxn17486; gapfilling)
UDPMurAc(oyl-L-Ala-D-gamma-Glu-L-Lys-D-Ala-D-Ala) + Charged-ALA-tRNAs <=> UDP-N-acetylmuramoyl-L-alanyl-D-glutamyl-N6-(L-alanyl)-L-lysyl-D- alanyl-D-alanine + ALA-tRNAs (rxn17489; gapfilling)
Alkylamines + Protein-L-glutamine <=> NH3 + Protein-N5-alkylglutamines (rxn17490; gapfilling)
UDP-N-acetylglucosamine + 3-(alpha-D-Mannosyl)-beta-D-mannosyl-R <=> UDP + H+ + 3-(2-[N-Acetyl-beta-D-glucosaminyl]-alpha-D-mannosyl)-beta-D- mannosyl-R (rxn17492; gapfilling)
UDP-N-acetylglucosamine + BETA-D-GALACTOSYL-ETCETERA-GALACTOSAMINY <=> UDP + H+ + GALACTOSYL-BETA-GALACTOSAMINYL-R (rxn17493; gapfilling)
Daphnetin + UDP-GLUCOSE <=> UDP + H+ + Daphnin (rxn17494; gapfilling)
CPD-171 + General-Protein-Substrates <=> DOLICHOLP + O-D-MANNOSYL-PROTEIN (rxn17495; gapfilling)
GDP-mannose + tRNAs-Asp-with-queuosine <=> GDP + H+ + CPD-8536 (rxn17496; gapfilling)
ADPglucose + General-Protein-Substrates <=> ADP + CPD-8540 (rxn17498; gapfilling)
Anthocyanidins + UDP-GLUCOSE <=> UDP + H+ + ANTHOCYANIDIN-3-O-D-GLUCOSIDE (rxn17500; gapfilling)
Cyanidin-3-O-rutinosides + UDP-GLUCOSE <=> UDP + H+ + Cyanidin-rutinoside-glucosides (rxn17501; gapfilling)
DOLICHOLP + UDP-GLUCOSE <=> UDP + CPD-166 (rxn17502; gapfilling)
OLIGOSACCHARIDE-DIPHOSPHODOLICHOL + Protein-L-Asparagine <=> H+ + Dolichyl diphosphate + Glycoprotein-Asn-oligosaccharides (rxn17504; gapfilling)
Indoleacetate + UDP-GLUCOSE => UDP + Indole-3-acetyl-beta-1-D-glucose (rxn17505; gapfilling)
UDP-galactose + CPD-8573 <=> UDP + H+ + BETA-D-GALACTOSYL-ETCETERA-GALACTOSAMINY (rxn17506; gapfilling)
D-Fructose => Sucrose (rxn17507; gapfilling)
UDP-galactose + Core-Protein-L-Ser-Xyl <=> UDP + H+ + CPD-8202 (rxn17511; gapfilling)
UDP-galactose + CPD-8202 <=> UDP + H+ + Gal-Gal-Xyl-Proteins (rxn17513; gapfilling)
UDPglucuronate + Gal-Gal-Xyl-Proteins <=> UDP + H+ + GlcA-Gal-Gal-Xyl-Proteins (rxn17515; gapfilling)
UDP-N-acetylglucosamine + 1,3-alpha-D-Mannosyl-1,2-alpha-D-mannosyl-1,2-alpha-D-mannosyl-D- mannose <=> UDP + H+ + 1,3-alpha-D-mannosyl-1,2-(N-acetyl-alpha-D-glucosaminyl-alpha-D-mannosyl)-1,2-alpha-D-mannosyl-D-mannose (rxn17517; gapfilling)
Sucrose + Alpha-D-Glucans <=> Alternans (rxn17518; gapfilling)
UDP-N-acetylglucosamine + CPD-190 <=> UDP + H+ + NN-DIACETYLCHITOBIOSYLDIPHOSPHODOLICHO (rxn17519; gapfilling)
GDP-mannose + NN-DIACETYLCHITOBIOSYLDIPHOSPHODOLICHO <=> GDP + H+ + ALPHA-D-MANNOSYLCHITOBIO (rxn17521; gapfilling)
UDP-N-acetylglucosamine + 6-a-D-mannosyl-b-D-mannosyl-R <=> UDP + H+ + NAc-Glc-Man-Man-R (rxn17523; gapfilling)
UDP-N-acetylglucosamine + b-D-mannosyl-R <=> UDP + H+ + NAc-glucosaminyl-b-D-mannosyl-R (rxn17524; gapfilling)
UDP-N-acetylglucosamine + NAc-Glc-Man-Man-R <=> UDP + H+ + Bis-NAC-GLC-Man-Man-R (rxn17525; gapfilling)
UDP-N-acetylglucosamine + GALACTOSYL-BETA-GALACTOSAMINYL-R <=> UDP + H+ + N-ACETYL-ETCETERA-GALACTOSAMINYL-R (rxn17526; gapfilling)
UDP-N-acetylglucosamine + D-Gal-NAc--Glycoproteins <=> UDP + H+ + GLUCOSAMINYL-13-N-ETCETERA-GALACTOSAMINY (rxn17527; gapfilling)
UDP-N-acetylglucosamine + GLUCOSAMINYL-13-N-ETCETERA-GALACTOSAMINY <=> UDP + H+ + GLUCOSAMINYL-16-ETCETERA-GALACTOSAMINYL- (rxn17528; gapfilling)
UDP-N-acetylglucosamine + B-D-Gal-14-B-D-NAcGln-Glglycopeptides <=> UDP + H+ + N-ACETYL-BETA-D-GLUCOSAMINYL-13-ETCETERA (rxn17529; gapfilling)
UDP-N-acetylglucosamine + B-D-Gal-14-B-D-NAcGln-Glglycopeptides <=> UDP + H+ + N-ACETYL-BETA-D-GLUCOSAMINYL-16-ETCETERA (rxn17530; gapfilling)
UDP-galactose + B-D-Gal-14-B-D-NAcGln-Glglycopeptides <=> UDP + H+ + ALPHA-D-GALACTOSYL-ETCETERA-GLUCOSAMINYL (rxn17531; gapfilling)
UDP-N-acetylglucosamine + H+ + DOLICHOLP => UDP + Dolichyl N-acetyl-alpha-D-glucosaminyl phosphate (rxn17532; gapfilling)
UDP-N-acetylglucosamine + 6-2-N-ACETYL-ETCETERA-MANNOSYL-R <=> UDP + 6-26-BISN-ACETYL-ETCETERA-MANNOSYL-R (rxn17533; gapfilling)
1,2-Diacyl-sn-glycerol + UDP-GLUCOSE <=> UDP + H+ + CPD-168 (rxn17534; gapfilling)
UDP-L-rhamnose + Flavonol-3-O-D-Glucosides <=> UDP + Flavonol-3-O-L-Rham-16-D-Glus (rxn17535; gapfilling)
Pyridoxol + UDP-GLUCOSE <=> UDP + H+ + 5'-O-beta-D-Glucosylpyridoxine (rxn17536; gapfilling)
UDP-N-acetylglucosamine + Lactotetraosylceramides <=> UDP + H+ + N-ACETYL-D-GLUCOSAMINYL-13-BETA-D-GALAC (rxn17537; gapfilling)
UDP-N-acetylglucosamine + Lactotetraosylceramides <=> UDP + H+ + N-ACETYL-D-GLUCOSAMINYL-ETCETERA-GLUCOSY (rxn17538; gapfilling)
CH3-N(O)=N-CH2OH + UDP-GLUCOSE <=> UDP + H+ + Cycasin (rxn17539; gapfilling)
UDP-N-acetyl-D-galactosamine + GLUCURONYL-ETCETERA-GALACTOSYLPROTEOGLYC <=> UDP + H+ + ACETYL-ETCETERA-GALACTOSYLPROTEOGLYCAN (rxn17540; gapfilling)
UDP-N-acetyl-D-galactosamine + CPD-8592 <=> UDP + H+ + GalNAc-chondroitin-dermatan (rxn17542; gapfilling)
(S)-4-Hydroxymandelonitrile + UDP-GLUCOSE <=> UDP + H+ + Taxiphyllin (rxn17544; gapfilling)
Hydroxyanthraquinones + UDP-GLUCOSE <=> UDP + A-GLUCOSYLOXYANTHRAQUINONE (rxn17545; gapfilling)
Undecaprenyl diphospho N-acetyl-glucosamine + UDP-GLUCOSE <=> UDP + H+ + beta-D-Glucosyl-1,4-N-acetyl-D-glucosaminyldiphosphoundecaprenol (rxn17548; gapfilling)
Nuatigenin + UDP-GLUCOSE <=> UDP + H+ + (20S,22S,25S)-22,25-Epoxyfurost-5-ene-3beta,26-diol 3-O-beta-D-glucoside (rxn17550; gapfilling)
4-Hydroxybenzoate + UDP-GLUCOSE <=> UDP + H+ + 4-(beta-D-Glucosyloxy)benzoate (rxn17553; gapfilling)
UDP-N-acetylglucosamine + O-mannopyranosyl-alpha-13-O-mannopyranos <=> UDP + H+ + CPD-13941 (rxn17555; gapfilling)
UDP-N-acetylglucosamine + L-1-phosphatidyl-inositols <=> UDP + H+ + CPD-452 (rxn17556; gapfilling)
UDP-N-acetylglucosamine + N-ACETYL-BETA-ETCETERA-MANNOSYL-R <=> UDP + N-ACETYL-BETA-D-GLUCOSAMINYL-ETCETERA-MA (rxn17558; gapfilling)
UDP-N-acetylglucosamine + Lactosyl-Ceramides <=> UDP + H+ + Ceramidetrihexoside (rxn17559; gapfilling)
12-DIACYL-3-O-ALPHA-D-GLUCOPYRANOSYL- + UDP-GLUCOSE <=> UDP + H+ + 12-DIACYL-3-O-ALPHA-D-GLUCOPYRANOSYL1 (rxn17561; gapfilling)
H2O + Evodin + UDP-GLUCOSE <=> UDP + 2 H+ + Glucosyl-limonin (rxn17563; gapfilling)
UDPglucuronate + Hyaluronan-NAc-glucosaminide <=> UDP + Hyaluronan-glucuronate-terminal (rxn17565; gapfilling)
Quinol + UDP-GLUCOSE <=> UDP + H+ + Ursin (rxn17567; gapfilling)
Indoxyl + UDP-GLUCOSE <=> UDP + H+ + Indican (rxn17569; gapfilling)
UDP-N-acetylglucosamine + fucosylated-protein <=> UDP + GlcNac-fucosylated-proteins (rxn17571; gapfilling)
UDP-N-acetylglucosamine + GlcA-Gal-Gal-Xyl-Proteins <=> UDP + H+ + GlcNAc-GlcA-Gal-Gal-Xyl-Protein (rxn17572; gapfilling)
UDP-N-acetylglucosamine + Heparan-glucuronate-terminal <=> UDP + H+ + Heparan-NAc-glucosaminide (rxn17573; gapfilling)
UDPglucuronate + Heparan-NAc-glucosaminide <=> UDP + Heparan-glucuronate-terminal (rxn17575; gapfilling)
UDPglucuronate + GalNAc-chondroitin-dermatan <=> UDP + CPD-8592 (rxn17577; gapfilling)
UDP-galactose + Lactosyl-Ceramides <=> UDP + H+ + Trihexosylceramide (rxn17579; gapfilling)
UDP-N-acetylglucosamine + Protein-hydroxyprolines <=> UDP + H+ + CPD-6242 (rxn17580; gapfilling)
GDP-mannose + Lipid-linked-mannosyl-oligos <=> Lipid-linked-16-mannosyl-mannose-oligos (rxn17581; gapfilling)
Flavonols + UDP-GLUCOSE <=> UDP + Flavonol-7-O-beta-D-glucosides (rxn17582; gapfilling)
Anthocyanins + UDP-GLUCOSE <=> UDP + Anthocyanin-3-O-beta-D-glucosides (rxn17583; gapfilling)
Flavonol-3-O-B-D-Glucosides + UDP-GLUCOSE <=> UDP + H+ + Flavonol-glucosyl-glucosides (rxn17584; gapfilling)
Maltose <=> Glucose + Oligosaccharides (rxn17585; gapfilling)
Flavonol-glucosyl-glucosides + UDP-GLUCOSE <=> UDP + H+ + Flavonol-glucosyl-glucosyl-glucosides (rxn17586; gapfilling)
UDP-N-acetyl-D-galactosamine + CPD-8595 <=> UDP + H+ + CPD-8945 (rxn17589; gapfilling)
DNA-Hydroxymethyl-cytosines + UDP-GLUCOSE <=> UDP + H+ + Alpha-Glycosylated-Hydroxymethyl-DNAs (rxn17590; gapfilling)
DNA-Hydroxymethyl-cytosines + UDP-GLUCOSE <=> UDP + H+ + Beta-Glycosylated-Hydroxymethylated-DNAs (rxn17591; gapfilling)
Glycosylated-Hydroxymethylcytosine-DNAs + UDP-GLUCOSE <=> UDP + Gluc-Glycosyl-Hydroxymethylcytosine-DNAs (rxn17592; gapfilling)
UDP-galactose + GLYCOPROTEIN-ETCETERA-GALACTOSE <=> UDP + H+ + Galactosyl-fucosyl-galactosyl-R (rxn17593; gapfilling)
UDP-galactose + CPD-8595 <=> UDP + H+ + B-D-Gal-14-B-D-NAcGln-Glglycopeptides (rxn17594; gapfilling)
UDP-N-acetyl-D-galactosamine + GLYCOPROTEIN-ETCETERA-GALACTOSE <=> UDP + H+ + N-Acetyl-alpha-D-galactosaminyl-(1,3)-[alpha-L-fucosyl-(1,2)]-D- galactoside (rxn17595; gapfilling)
UDP-N-acetyl-D-galactosamine + POLYPEPTIDE <=> UDP + N-ACETYL-D-GALACTOSAMINYL-POLYPEPTIDE (rxn17596; gapfilling)
UDP-galactose + 2-2-HYDROXYACYLSPHINGOSINE <=> UDP + H+ + 1-BETA-D-GALACTOSYL-2-2-HYDROXYACYLS (rxn17599; gapfilling)
UDP-galactose + 1,2-Diacyl-sn-glycerol <=> UDP + H+ + D-Galactosyl-12-diacyl-glycerols (rxn17600; gapfilling)
UDP-galactose + Ceramides <=> UDP + H+ + A-GALACTOSYLCERAMIDE (rxn17602; gapfilling)
GDP-mannose + Heteroglycans <=> GDP + 2-Alpha-Mannosyl-Heteroglycans (rxn17603; gapfilling)
(Glycerophosphate)n + UDP-GLUCOSE <=> UDP + alpha-D-Glucosylpoly(glycerol phosphate) (rxn17604; gapfilling)
(Ribitol phosphate)n + UDP-GLUCOSE <=> UDP + H+ + beta-D-glucosylpoly (ribotol phosphate) (rxn17605; gapfilling)
GDP-mannose + Phosphatidylinositol <=> GDP + H+ + 1-phosphatidyl-myo-inositol 2-mannose (rxn17608; gapfilling)
1,3-beta-D-Galactosyl-N-acetyl-D-glucosaminyl-R + GUANOSINE_DIPHOSPHATE_FUCOSE <=> GDP + H+ + 1,3-beta-D-Galactosyl-(alpha-1,4-L-fucosyl)-N-acetyl-D-glucosaminyl- R (rxn17610; gapfilling)
UDP-galactose + Glycosaminoglycans <=> UDP + H+ + D-Galactosylglycosaminoglycans (rxn17613; gapfilling)
H+ + Polyprenyl phosphate + UDP-GLUCOSE <=> UDP + Polyprenylphosphate-glucose (rxn17614; gapfilling)
GDP-mannose + DOLICHOLP <=> GDP + CPD-171 (rxn17615; gapfilling)
UDP-N-acetyl-D-galactosamine + GM3 <=> UDP + H+ + CPD-1100 (rxn17617; gapfilling)
UDP-N-acetylglucosamine + Protein-L-Asparagine <=> UDP + H+ + CPD-8541 (rxn17618; gapfilling)
UDP-xylose + Core-Protein-L-Serine <=> UDP + H+ + Core-Protein-L-Ser-Xyl (rxn17619; gapfilling)
L-Arginine + NAD-P-OR-NOP <=> Nicotinamide + CPD-557 (rxn17621; gapfilling)
UDP-xylose + DOLICHOLP => UDP + CPD-175 (rxn17622; gapfilling)
General-Protein-Substrates + CPD-175 <=> D-Xylosylprotein + DOLICHOLP (rxn17623; gapfilling)
Indole-3-acetyl-myo-inositol + UDP-L-ARABINOSE <=> UDP + H+ + indole-3-yl-acetyl-myo-inositol 3-L-arabinoside (rxn17624; gapfilling)
UDP-xylose + Flavonol-3-O-Glycosides <=> UDP + H+ + Flavonol-3-B-D-Xylosyl-12-B-D-Glycoside (rxn17625; gapfilling)
NAD + Nitrogen-reductases <=> Nicotinamide + ADP-D-ribosyl-nitrogen-reductases (rxn17626; gapfilling)
UDP-xylose + GnGn-GP <=> UDP + 2 H+ + GnGnX-GP (rxn17627; gapfilling)
CMP-N-acetylneuraminate + Lactotetraosylceramides <=> CMP + H+ + ACETYLNEURAMINYL-23-BETA-D-GALACTOSYL-ET (rxn17629; gapfilling)
CMP-N-acetylneuraminate + Lactosyl-Ceramides <=> CMP + H+ + Neu5Ac-alpha2->6Gal-beta1->4Glc-beta1->1'Cer (rxn17630; gapfilling)
CMP-N-acetylneuraminate + CPD-7188 <=> CMP + H+ + GD1a (rxn17631; gapfilling)
CMP-N-acetylneuraminate + Glycano-1,3-(N-acetyl-alpha-D-galactosaminyl)-glycoprotein <=> CMP + H+ + glycano-(2,6-alpha-N-acetylneuraminyl)-(N-acetyl-D-galactosaminyl)-glycoprotein (rxn17632; gapfilling)
CMP-N-acetylneuraminate + BETA-D-GALACTOSYL-ETCETERA-GALACTOSAMINY <=> CMP + H+ + alpha-N-Acetylneuraminyl-2,3-beta-D-galactosyl-1,3-N-acetyl-alpha-D- galactosaminyl-R (rxn17633; gapfilling)
CMP-N-acetylneuraminate + D-Galactosyl-12-diacyl-glycerols <=> CMP + H+ + 12-DIACYL-3-3-ETCETERA-GLYCEROL (rxn17634; gapfilling)
CMP-N-acetylneuraminate + B-D-Gal-14-B-D-NAcGln-Glglycopeptides <=> CMP + alpha-N-Acetylneuraminyl-2,3-beta-D-galactosyl-1,4-N-acetyl-D- glucosaminyl-glycoprotein (rxn17635; gapfilling)
CMP-N-acetylneuraminate + alpha-N-acetylneuraminyl-(2->3)-beta-D-galactosyl-(1->3)-N-acetyl-D-galactosaminyl-R <=> CMP + H+ + alpha-N-acetylneuraminyl-(2->3)-beta-D-galactose-(1->3)-(alpha-N-acetylneuraminyl-(2->6))-N-acetyl-D-galactosaminyl-R (rxn17636; gapfilling)
CMP-N-acetylneuraminate + Lactosyl-Ceramides <=> CMP + H+ + GM3 (rxn17637; gapfilling)
Isopentenyldiphosphate => PPi (rxn17638; gapfilling)
Geranylgeranyl diphosphate + DL-Glyceryl 1-phosphate => PPi + sn-3-O-(geranylgeranyl)glyceryl 1-phosphate (rxn17641; gapfilling)
Geranylgeranyl diphosphate + sn-3-O-(geranylgeranyl)glyceryl 1-phosphate => PPi + 2,3-Bis-O-(geranylgeranyl)glycerol 1-phosphate (rxn17642; gapfilling)
Spermidine + EIF5A-LYSINE <=> 1,3-Propanediamine + CPD-9973 (rxn17644; gapfilling)
Farnesyldiphosphate + PROT-CYS <=> PPi + S-FARNESYL-PROTEIN (rxn17646; gapfilling)
2 Geranylgeranyl diphosphate + PROT-CYS <=> 2 PPi + 2 S-GERANYLGERANYL-PROTEIN (rxn17647; gapfilling)
L-Asparagine + 2-Oxo-carboxylates <=> 2-Oxosuccinamate + Amino-Acids-20 (rxn17651; gapfilling)
2-Oxoglutarate + Aromatic-Amino-Acids <=> L-Glutamate + Aromatic-Oxoacids (rxn17654; gapfilling)
2-Oxoglutarate + CPD-14020 <=> L-Glutamate + DTDP-4-DEHYDRO-6-DEOXY-D-GALACTOSE (rxn17655; gapfilling)
Glyoxalate + Aromatic-Amino-Acids <=> Glycine + Aromatic-Oxoacids (rxn17656; gapfilling)
Glyoxalate + Kynurenine <=> Glycine + 4-(2-Aminophenyl)-2,4-dioxobutanoate (rxn17657; gapfilling)
2-Oxoglutarate + Kynurenine <=> L-Glutamate + 4-(2-Aminophenyl)-2,4-dioxobutanoate (rxn17658; gapfilling)
2-Oxoglutarate + D-4-hydroxyphenylglycine <=> L-Glutamate + 4-Hydroxybenzoylformate (rxn17659; gapfilling)
2-Oxoglutarate + Putrescine <=> H2O + L-Glutamate + H+ + 1-Pyrroline (rxn17660; gapfilling)
ATP + Deoxy-Ribonucleosides <=> ADP + H+ + Deoxy-Ribonucleoside-Monophosphates (rxn17665; gapfilling)
ATP + 1-PHOSPHATIDYL-1D-MYO-INOSITOL-5-PHOSPHA <=> ADP + H+ + PHOSPHATIDYL-MYO-INOSITOL-45-BISPHOSPHA (rxn17666; gapfilling)
ATP + CPD-177 <=> ADP + H+ + 1-PHOSPHATIDYL-1D-MYO-INOSITOL-35-BISPH (rxn17668; gapfilling)
ATP + PHOSPHATIDYL-MYO-INOSITOL-45-BISPHOSPHA <=> ADP + H+ + PHOSPHATIDYLINOSITOL-345-TRIPHOSPHATE (rxn17670; gapfilling)
ATP + CPD-1108 <=> ADP + H+ + 1-PHOSPHATIDYL-1D-MYO-INOSITOL-34-BISPH (rxn17671; gapfilling)
Adenosyl cobinamide + Purine-Triphosphates <=> H+ + Adenosyl cobinamide phosphate + Purine-Diphosphates (rxn17672; gapfilling)
NAD + 2-phospho-ligated-tRNA <=> H2O + Nicotinamide + ADP-ribose 1'',2''-phosphate + tRNAs (rxn17673; gapfilling)
Acyl-Phosphates + D-Hexoses <=> Carboxylates + D-Hexose-Phosphate (rxn17674; gapfilling)
ATP + CPD-1108 <=> ADP + H+ + PHOSPHATIDYL-MYO-INOSITOL-45-BISPHOSPHA (rxn17676; gapfilling)
Protein-3-phospho-L-histidines + Sugar <=> Protein-Histidines + Sugar-Phosphate (rxn17677; gapfilling)
ATP + Protein-Tyrosines <=> ADP + H+ + Protein-tyrosine-phosphates (rxn17679; gapfilling)
ATP + General-Protein-Substrates <=> ADP + General-Phos-Protein-Substrates (rxn17682; gapfilling)
ATP + Rhodopsins <=> ADP + PHOSPHORHODOPSIN (rxn17683; gapfilling)
2 ATP + Phosphorylase-b <=> 2 ADP + Phosphorylase-a (rxn17686; gapfilling)
ATP + Pyruvate-dehydrogenases <=> ADP + Phosphorylated-pyruvate-dehydrogenases (rxn17687; gapfilling)
ATP + Protein-Histidines <=> ADP + 2 H+ + Protein-3-phospho-L-histidines (rxn17697; gapfilling)
ATP + Protein-Histidines <=> ADP + 2 H+ + Protein-N-phosphohistidine (rxn17698; gapfilling)
ATP + Protein-Histidines <=> ADP + 2 H+ + Protein-phospho-L-histidines (rxn17699; gapfilling)
Phosphoenolpyruvate + Protein-Histidines <=> Pyruvate + H+ + Protein-3-phospho-L-histidines (rxn17700; gapfilling)
DOLICHOLP => Dolichyl diphosphate (rxn17702; gapfilling)
ATP + H+ + 5-PP-InsP5 <=> ADP + 1,5-bisdiphosphoinositol-1D-myo-inositol (2,3,4,6)tetrakisphosphate (rxn17703; gapfilling)
Alpha-D-aldose-1-phosphates + Nucleoside-Triphosphates <=> PPi + NDP-hexose (rxn17706; gapfilling)
GTP + H+ + L-Fucose 1-phosphate <=> PPi + GUANOSINE_DIPHOSPHATE_FUCOSE (rxn17707; gapfilling)
ADP + Alpha-D-aldose-1-phosphates <=> Phosphate + ADP-Aldoses (rxn17708; gapfilling)
Alpha-D-aldose-1-phosphates + Nucleoside-Diphosphates <=> Phosphate + H+ + NDP-aldose (rxn17709; gapfilling)
2'-(5''-triphosphoribosyl)-3'-dephospho-CoA + APO-CITRATE-LYASE <=> PPi + HOLO-CITRATE-LYASE (rxn17711; gapfilling)
UTP + Sugar-1-Phosphate <=> PPi + UDP-sugar (rxn17712; gapfilling)
UTP + H+ + N-Acetyl-D-galactosamine 1-phosphate <=> PPi + UDP-N-acetyl-D-galactosamine (rxn17713; gapfilling)
L-Inositol + CDPDIACYLGLYCEROL <=> CMP + H+ + L-1-phosphatidyl-inositols (rxn17715; gapfilling)
UDP-N-acetylglucosamine + DOLICHOLP <=> UMP + CPD-190 (rxn17718; gapfilling)
UDP-N-acetylglucosamine + LYSOSOMAL-ENZYME-D-MANNOSE <=> H+ + UMP + LYSOSOMAL-ENZYME-N-ETCETERA-MANNOSE (rxn17720; gapfilling)
Glycoprotein D-mannose + UDP-GLUCOSE => H+ + UMP + Glycoprotein 6-(D-glucose-1-phospho)-D-mannose (rxn17721; gapfilling)
Choline + CDPDIACYLGLYCEROL <=> CMP + H+ + Lecithin (rxn17723; gapfilling)
Lecithin + Ceramides <=> 1,2-Diacyl-sn-glycerol + Sphingomyelins (rxn17724; gapfilling)
H2O + ATP + Phospho-alpha-glucans <=> Phosphate + AMP + 2 H+ + O-phospho-phospho-alpha-glucans (rxn17728; gapfilling)
Triphosphate + Microsomal-membrane-proteins <=> PPi + Phospho-Microsomal-membrane-proteins (rxn17730; gapfilling)
2 S-Adenosyl-L-methionine + L-Cysteine + Dethiobiotin => L-Alanine + 2 L-Methionine + BIOT + 2 5'-Deoxyadenosine (rxn17731; gapfilling)
3-phosphoadenylylsulfate + ALPHA-D-GLUCOSYL-ETCETERA-ACYLGLYCEROL <=> Adenosine 3-5-bisphosphate + H+ + 6-SULFO-ALPHA-ETCETERA-ACYLGLYCEROL (rxn17733; gapfilling)
3-phosphoadenylylsulfate + Heparan-sulfate-D-GlcNS <=> Adenosine 3-5-bisphosphate + H+ + Heparan-sulfate-3-N-disulfate (rxn17734; gapfilling)
3-phosphoadenylylsulfate + HEPARIN-GLUCOSAMINE <=> Adenosine 3-5-bisphosphate + H+ + HEPARIN-GLUCOSAMINE-3-O-SULFATE (rxn17736; gapfilling)
2 H+ + Selenophosphate + L-seryl-SEC-tRNAs <=> Phosphate + Charged-SEC-tRNAs (rxn17739; gapfilling)
CO2 + Oxo-glutarate-dehydro-suc-DH-lipoyl => 2-Oxoglutarate + H+ + Oxo-glutarate-dehydrogenase-lipoyl (rxn17746; gapfilling)
(R)-3-Hydroxyacyl-[acyl-carrier protein] <=> H2O + trans-2,3-Dehydroacyl-[acyl-carrier protein] (rxn17757; gapfilling)
NAD + (S)-3-Hydroxyisobutyric acid <=> NADH + H+ + (S)-Methylmalonate semialdehyde (rxn17758; gapfilling)
H2O + 3-Ketosucrose <=> D-Fructose + 3-dehydro-alpha-D-glucose (rxn17760; gapfilling)
H2O + 3-Prime-Ribonucleoside-Monophosphates <=> Phosphate + Ribonucleosides (rxn17761; gapfilling)
Succinyl-CoA + 3-Oxo acid <=> Succinate + 3-KETOACYL-COA (rxn17769; gapfilling)
Malonyl-acyl-carrierprotein- + Saturated-Fatty-Acyl-ACPs <=> CO2 + ACP + 3-Oxoacyl-[acyl-carrier protein] (rxn17770; gapfilling)
H2O + 1,2-Diacyl-sn-glycerol <=> CPD-504 + Fatty-Acids (rxn17773; gapfilling)
H2O + CPD-504 <=> Glycerol + Fatty-Acids (rxn17774; gapfilling)
H2O + Alkyl-acetyl-glycero-phosphocholines <=> Acetate + H+ + 1-Alkyl-sn-glycero-3-phosphocholines (rxn17775; gapfilling)
H2O + CPD-452 <=> Acetate + D-Glucosaminylphosphatidylinositol (rxn17777; gapfilling)
H2O + Acyl-homoserine-lactones <=> H+ + Acyl-homoserines (rxn17784; gapfilling)
H2O + N-(3-Oxohexanoyl)homoserine lactone => H+ + N-(3-oxohexanoyl)-L-homoserine (rxn17785; gapfilling)
H2O + AI-1 (Vibrio harveyi) => H+ + N-(3-hydroxybutanoyl)-L-homoserine (rxn17786; gapfilling)
H2O + OOHL => H+ + N-(3-oxooctanoyl)-L-homoserine (rxn17787; gapfilling)
H2O + N-(3-oxo-dodecanoyl)-L-homoserine lactone => H+ + N-(3-oxododecanoyl)-L-homoserine (rxn17788; gapfilling)
H2O + N-Butyryl-L-homoserine lactone => H+ + 2 -(Butylamido)-4-hydroxybutanoic acid (rxn17789; gapfilling)
H2O + AI-1-2 (Vibrio fischeri) => H+ + N-(octanoyl)-L-homoserine (rxn17790; gapfilling)
Single-Stranded-DNAs <=> Dinucleotide-Nucleic-Acid + Trinucleotides (rxn17793; gapfilling)
Single-Stranded-DNAs <=> SS-Oligodeoxyribonucleotides (rxn17794; gapfilling)
H2O + Oligonucleotides <=> Nucleoside-Monophosphates (rxn17797; gapfilling)
H2O + RNA-Holder <=> 3-Prime-Ribonucleoside-Monophosphates (rxn17800; gapfilling)
H2O + Polynucleotide-Holder <=> Nucleoside-Monophosphates (rxn17801; gapfilling)
H2O + H+ + Oleoyl-ACPs <=> Oleate + ACP (rxn17803; gapfilling)
H2O + ACYL-COA <=> CoA + Carboxylates (rxn17804; gapfilling)
AP-Site-Created <=> AP site removed from DNA (rxn17815; gapfilling)
ATP + DNA-N <=> ADP + Phosphate + Double-Stranded-DNA-with-terminal-PO4s (rxn17816; gapfilling)
H2O + DNA-N <=> Double-Stranded-DNA-with-terminal-PO4s (rxn17817; gapfilling)
H2O + DNA-N <=> H+ + 3-Hydroxy-Terminated-DNAs + 5-Phospho-terminated-DNAs (rxn17819; gapfilling)
H2O + DNA-Holder <=> 3-Prime-Ribonucleoside-Monophosphates + 3-phosphooligonucleotides (rxn17821; gapfilling)
H2O + ssRNAs <=> Ribonucleoside-Monophosphates (rxn17825; gapfilling)
CPD0-2352 <=> CPD0-2353 + ssRNAs (rxn17834; gapfilling)
H2O + RNA-Holder <=> 3-Prime-Ribonucleoside-Monophosphates + 3-phosphooligonucleotides (rxn17839; gapfilling)
H2O + RNA-Holder <=> 23-Cyclic-Nucleotides (rxn17841; gapfilling)
H2O + RNA-Holder <=> 3-Phosphomonucleotides + 3-phosphooligonucleotides (rxn17842; gapfilling)
H2O + General-Phos-Protein-Substrates <=> Phosphate + General-Protein-Substrates (rxn17849; gapfilling)
H2O + Phosphorylated-pyruvate-dehydrogenases <=> Phosphate + Pyruvate-dehydrogenases (rxn17850; gapfilling)
H2O + 1-PHOSPHATIDYL-1D-MYO-INOSITOL-34-BISPH <=> Phosphate + CPD-177 (rxn17855; gapfilling)
H2O + PHOSPHATIDYLINOSITOL-345-TRIPHOSPHATE <=> Phosphate + PHOSPHATIDYL-MYO-INOSITOL-45-BISPHOSPHA (rxn17856; gapfilling)
H2O + Polynucleotide-Holder <=> 5-Phosphomononucleotides + 5-phosphooligonucleotides (rxn17857; gapfilling)
H2O + Polynucleotide-Holder <=> 3-Prime-Ribonucleoside-Monophosphates + 3-phosphooligonucleotides (rxn17858; gapfilling)
L-1-phosphatidyl-inositols <=> D-myo-Inositol 1,2-cyclic phosphate + 1,2-Diacyl-sn-glycerol (rxn17859; gapfilling)
H2O + PHOSPHATIDYL-MYO-INOSITOL-45-BISPHOSPHA <=> H+ + Ins(1,4,5)P3 + 1,2-Diacyl-sn-glycerol (rxn17860; gapfilling)
H2O + Adenylyl-glutamine-synthases <=> AMP + Glutamine-synthases (rxn17863; gapfilling)
H2O + CPD-189 <=> CMP + H+ + CPD-1119 (rxn17875; gapfilling)
D-Glucosaminylphosphatidylinositol <=> 1,2-Diacyl-sn-glycerol + 6-(alpha-D-Glucosaminyl)-1D-myo-inositol 1,2-cyclic phosphate (rxn17876; gapfilling)
H2O + CPD-166 => H+ + beta-D-Glucose + DOLICHOLP (rxn17877; gapfilling)
H2O + CPD-171 => H+ + DOLICHOLP + MANNOSE (rxn17878; gapfilling)
H2O + CHONDROITIN-4-SULFATE <=> Sulfate + H+ + Chondroitin-N-acetyl-galactosamines (rxn17879; gapfilling)
H2O + Heparan-sulfate-L-IdoA-2S <=> Sulfate + H+ + Heparan-sulfate-L-iduronate (rxn17881; gapfilling)
H2O + Chondroitin-sulfate-GlcA2S <=> Sulfate + H+ + Chondroitin-D-glucuronates (rxn17885; gapfilling)
H2O + Chondroitin-GalNAc-6S <=> Sulfate + H+ + Chondroitin-N-acetyl-galactosamines (rxn17887; gapfilling)
H2O + Starch <=> Maltose + Glucose (rxn17890; gapfilling)
H2O + Brachiose => alpha-D-Glucose + D-Glucose (rxn17891; gapfilling)
H2O + KERATAN-6-SULFATE <=> Oligosaccharides (rxn17895; gapfilling)
H2O + Starch <=> alpha-Maltose (rxn17913; gapfilling)
MALTOOLIGOSYLTREHALOSE <=> TRHL + Maltodextrins (rxn17922; gapfilling)
H2O + Polysaccharides <=> Oligosaccharides (rxn17923; gapfilling)
H2O + iota-Carrageenan <=> iota-neocarratetraose sulfate + iota-neocarrahexaose sulfate (rxn17935; gapfilling)
H2O + Neoagaro-oligosaccharides <=> 3,6-anhydro-alpha-L-galactopyranose + agarobiose + D-Galactose (rxn17938; gapfilling)
H2O + 6-Phosphosucrose => beta-D-Glucose 6-phosphate + beta-D-Fructose (rxn17953; gapfilling)
H2O + Truncated-Limit-Dextrins <=> beta-D-Glucose + CPD0-1027 (rxn17956; gapfilling)
H2O + N-acetyl-a-D-glucosaminyl-glycoproteins <=> N-Acetyl-D-chondrosamine + General-Glycoprotein-Substrates (rxn17966; gapfilling)
H2O + 1-5-L-Arabinooligosaccharides <=> alpha-L-Arabinose (rxn17972; gapfilling)
H2O + DERMATAN-L-IDURONATE <=> IdoA + Dermatan-NacGal (rxn17991; gapfilling)
H2O + kappa-Carrageenan <=> 3,6-anhydro-alpha-D-galactopyranosyl-(1->3)-4-O-sulfo-D-galactose + neocarratetraose 4-O-disulfate (rxn18000; gapfilling)
ADP-D-ribosyl-nitrogen-reductases <=> ADPribose + Nitrogen-reductases (rxn18020; gapfilling)
H2O + 1-Alkenylglycerophosphocholine <=> Glycerophosphocholine + Aldehydes (rxn18022; gapfilling)
H2O + General-Protein-Substrates <=> Amino-Acids-20 + Peptides (rxn18028; gapfilling)
H2O + TRIPEPTIDES <=> Amino-Acids-20 + DIPEPTIDES (rxn18035; gapfilling)
H2O + DIPEPTIDES <=> 2 Amino-Acids-20 (rxn18040; gapfilling)
H2O + DIPEPTIDES <=> 2 Amino-Acids-20 (rxn18046; gapfilling)
Peptides <=> DIPEPTIDES (rxn18050; gapfilling)
H2O + POLYPEPTIDE <=> Peptides + TRIPEPTIDES (rxn18051; gapfilling)
H2O + General-Protein-Substrates <=> DIPEPTIDES + Peptides (rxn18052; gapfilling)
H2O + POLYPEPTIDE <=> DIPEPTIDES + Peptides (rxn18055; gapfilling)
H2O + 5-OXOPROLYL-PEPTIDE <=> 5-Oxoproline + Peptides (rxn18075; gapfilling)
MONOMER-12980 <=> MONOMER-12982 (rxn18082; gapfilling)
H2O + C4b-Proteins <=> C4c-Proteins + C4d-Proteins (rxn18096; gapfilling)
Factor-Va <=> Peptides (rxn18103; gapfilling)
Fibrin <=> Peptides (rxn18104; gapfilling)
General-Protein-Substrates <=> Peptides (rxn18134; gapfilling)
H2O + General-Protein-Substrates <=> Peptides (rxn18148; gapfilling)
POLYPEPTIDE <=> Peptides (rxn18149; gapfilling)
H2O + General-Protein-Substrates <=> 2 Peptides (rxn18158; gapfilling)
H2O + CPD-8541 <=> H+ + N-Acetyl-beta-D-glucosaminylamine + Protein-L-Aspartates (rxn18162; gapfilling)
H2O + H+ + Acyl-homoserine-lactones <=> 2-Aminobutan-4-olide + Carboxylates (rxn18175; gapfilling)
H2O + AI-1 (Vibrio harveyi) <=> (R)-3-Hydroxybutanoate + 2-Aminobutan-4-olide (rxn18176; gapfilling)
H2O + AI-1-2 (Vibrio fischeri) <=> 2-Aminobutan-4-olide + octanoate (rxn18177; gapfilling)
Acetylated-histones <=> N6-acetyl-L-lysine + Deacetylated-histones (rxn18178; gapfilling)
2 H2O + H+ + Nitriles <=> NH3 + Carboxylates (rxn18180; gapfilling)
2 H2O + H+ + Aliphatic-Nitriles <=> NH3 + Carboxylates (rxn18181; gapfilling)
H2O + OLIGOSACCHARIDE-DIPHOSPHODOLICHOL <=> 2 H+ + Oligosaccharide phosphate + DOLICHOLP (rxn18186; gapfilling)
H2O + 2,6-Dioxo-6-phenylhexa-3-enoate => H+ + Benzoate + 2-keto-4-pentenoate (rxn18912; gapfilling)
H2O + 2-Hydroxymuconic semialdehyde => Formate + H+ + 2-keto-4-pentenoate (rxn18913; gapfilling)
NADH + H+ + 3-oxo-deoxycholyl-CoA <=> NAD + Deoxycholoyl-CoA (rxn18916; gapfilling)
H2O + Sulfo-Aldehydes => H+ + Sulfite + 2-Hydroxymuconate (rxn18919; gapfilling)
O2 + 2 H+ + ABEE + NADH-P-OR-NOP <=> H2O + CO2 + p-Aminophenol + NAD-P-OR-NOP (rxn18920; gapfilling)
2-Oxoglutarate + L-erythro-4-Hydroxyglutamate <=> L-Glutamate + 4-Hydroxy-2-oxoglutarate (rxn18921; gapfilling)
H+ + (2Z)-5-oxohex-2-enedioate => CO2 + 2-keto-4-pentenoate (rxn18926; gapfilling)
2-dehydro-3-deoxy-L-arabinonate <=> Pyruvate + Glycolaldehyde (rxn18927; gapfilling)
KDO <=> Pyruvate + D-ARABINOSE (rxn18928; gapfilling)
CPD-187 <=> 2 Pyruvate (rxn18929; gapfilling)
H2O + Phosphoenolpyruvate + CPD-841 <=> Phosphate + CPD-624 (rxn18931; gapfilling)
(24R)-hydroxy,(25R)-trihydroxycholestanoyl-CoA <=> H2O + (24E)-3alpha,7alpha,12alpha-trihydroxy-5beta-cholest-24-enoyl-CoA (rxn18932; gapfilling)
2-dehydro-3-deoxy-L-arabinonate => H2O + 2,5-Dioxopentanoate (rxn18934; gapfilling)
Beta-3-hydroxybutyryl-ACPs => H2O + Crotonyl-ACPs (rxn18935; gapfilling)
DNA-containing-abasic-Sites <=> 2 H+ + 3-terminal-unsaturated-sugars + 5-Phosphopolynucleotides (rxn18958; gapfilling)
3-Aminobutanoyl-CoA <=> NH3 + Crotonyl-CoA (rxn18959; gapfilling)
2 NADH + L-Dopa => 2 NAD + NH3 + 2,3-Dihydroxyphenylpropanoate (rxn18961; gapfilling)
4-Hydroxybenzoate + Farnesylfarnesylgeraniol => PPi + 3-Octaprenyl-4-hydroxybenzoate (rxn18965; gapfilling)
H2O + Ribonucleoside-Monophosphates <=> Phosphate + Ribonucleosides (rxn18968; gapfilling)
Protein-L-serines <=> Protein-D-serines (rxn18976; gapfilling)